Tetrahydrofolate interconversion in Anaplasma marginale (strain Florida)

Class: One-carbon metabolism

Member: Serine hydroxymethyltransferase, gene glyA (AMF_122), UniProt B9KHP8, EC 2.1.2.1
  (6R)-5,10-methylene-5,6,7,8-tetrahydrofolate + glycine + H2O = (6S)-5,6,7,8-tetrahydrofolate + L-serine [RHEA:15481]
  Cofactors: pyridoxal 5'-phosphate
  Location: Cytoplasm
  Function: Catalyzes the reversible interconversion of serine and glycine with tetrahydrofolate (THF) serving as the one-carbon carrier. This reaction serves as the major source of one-carbon groups required for the biosynthesis of purines, thymidylate, methionine, and other important biomolecules. Also exhibits THF-independent aldolase activity toward beta-hydroxyamino acids, producing glycine and aldehydes, via a retro-aldol mechanism.
  Evidence for the pathway: by sequence model
